# hsa-miR-361-5p

Organism: Homo sapiens
Source: miRTarBase
Content: experimentally tested microRNA to target interactions; genes are those of the organism named

Repressed targets with strong evidence (6):
- CXCR6 (C-X-C motif chemokine receptor 6): Luciferase reporter assay (site GCACUAACAGUAGCUCCCCAUG, GCACUAACAGUAGCUCAAAAUG); PMID 26872014
- RAB1A (RAB1A, member RAS oncogene family): Luciferase reporter assay, Western blotting, qRT-PCR, Immunoprecipitaion (IP), Flow cytometry (site uaAUCCUUGUUGCUUUCCUGAUAC); PMID 35181843
- SND1 (staphylococcal nuclease and tudor domain containing 1): Immunohistochemistry, In situ hybridization, Luciferase reporter assay, qRT-PCR, Western blot (site gauuaugugauuuUUCUGAUAc, gauuaugugauuuUAGACUUAc); PMID 25965817
- STAT6 (signal transducer and activator of transcription 6): Luciferase reporter assay, qRT-PCR, Western blot (site CAUGGGGACCUCUAAGACUAUU); PMID 24491557
- TWIST1 (twist family bHLH transcription factor 1): Luciferase reporter assay, qRT-PCR, Western blot (site AUUCUGAUA, UGGAACUCG); PMID 28184914
- VEGFA (vascular endothelial growth factor A): ELISA, Luciferase reporter assay (site GTATATATGTGATTCTGATAA); qRT-PCR, Western blot (site uguauauauGUGAUUCUGAUAa); ELISA, Luciferase reporter assay, qRT-PCR (site uuauguauauaugugauucugauaaaaua); Luciferase reporter assay, Western blot (site UGUAUAUAUGUGAUUCUGAUAA); PMID 18320040, 23128854, 23166713, 27641667

Weak evidence from CLASH, PMID 23622248 (61):
- ACLY (ATP citrate lyase)
- ACTG1 (actin gamma 1)
- ASH1L (ASH1 like histone lysine methyltransferase)
- ATP6V1A (ATPase H+ transporting V1 subunit A)
- BSG (basigin (Ok blood group))
- CALCOCO2 (calcium binding and coiled-coil domain 2)
- CDK2 (cyclin dependent kinase 2)
- CNOT2 (CCR4-NOT transcription complex subunit 2)
- COPS7A (COP9 signalosome subunit 7A)
- CYCS (cytochrome c, somatic)
- DCTN1 (dynactin subunit 1)
- DDX23 (DEAD-box helicase 23)
- DOCK6 (dedicator of cytokinesis 6)
- ECD (ecdysoneless cell cycle regulator)
- EGFL7 (EGF like domain multiple 7)
- EIF3C (eukaryotic translation initiation factor 3 subunit C)
- EIF4A1 (eukaryotic translation initiation factor 4A1)
- EPHA4 (EPH receptor A4)
- ERAL1 (Era like 12S mitochondrial rRNA chaperone 1)
- GPC6 (glypican 6)
- GRK6 (G protein-coupled receptor kinase 6)
- GSPT1 (G1 to S phase transition 1)
- HSPA1B (heat shock protein family A (Hsp70) member 1B)
- HUWE1 (HECT, UBA and WWE domain containing E3 ubiquitin protein ligase 1)
- KIAA1549L (KIAA1549 like)
- LNPEP (leucyl and cystinyl aminopeptidase)
- MAGEF1 (MAGE family member F1)
- MDC1 (mediator of DNA damage checkpoint 1)
- MT-CO1 (mitochondrially encoded cytochrome c oxidase I)
- NCOA6 (nuclear receptor coactivator 6)
- NOP2 (NOP2 nucleolar protein)
- OGDH (oxoglutarate dehydrogenase)
- POMGNT2 (protein O-linked mannose N-acetylglucosaminyltransferase 2 (beta 1,4-))
- PPA1 (inorganic pyrophosphatase 1)
- PRKCSH (PRKCSH beta subunit of glucosidase II)
- PRPF8 (pre-mRNA processing factor 8)
- PSMD2 (proteasome 26S subunit ubiquitin receptor, non-ATPase 2)
- PTCD3 (pentatricopeptide repeat domain 3)
- QTRT2 (queuine tRNA-ribosyltransferase accessory subunit 2)
- RAE1 (ribonucleic acid export 1)
- RANBP17 (RAN binding protein 17)
- RAVER1 (ribonucleoprotein, PTB binding 1)
- RPS2 (ribosomal protein S2)
- SETD1A (SET domain containing 1A, histone lysine methyltransferase)
- SLC25A5 (solute carrier family 25 member 5)
- SLC30A5 (solute carrier family 30 member 5)
- SMG1 (SMG1 nonsense mediated mRNA decay associated PI3K related kinase)
- SON (SON DNA and RNA binding protein)
- SUPT16H (SPT16 homolog, facilitates chromatin remodeling subunit)
- TEDC1 (tubulin epsilon and delta complex 1)
- TMEM62 (transmembrane protein 62)
- TP53BP1 (tumor protein p53 binding protein 1)
- UCK2 (uridine-cytidine kinase 2)
- USP22 (ubiquitin specific peptidase 22)
- VBP1 (VHL binding protein 1)
- VCP (valosin containing protein)
- VCPIP1 (valosin containing protein interacting protein 1)
- WBP2 (WW domain binding protein 2)
- ZBTB33 (zinc finger and BTB domain containing 33)
- ZNF207 (zinc finger protein 207)
- ZNF554 (zinc finger protein 554)

Weak evidence from HITS-CLIP, PMID 19536157 (3):
- PLCL1 (phospholipase C like 1 (inactive))
- SMAD2 (SMAD family member 2)
- XRCC5 (X-ray repair cross complementing 5)

Weak evidence from HITS-CLIP, PMID 21572407 (1):
DCAF4L1

Weak evidence from HITS-CLIP, PMID 23313552 (1):
- PDE3A (phosphodiesterase 3A)

Weak evidence from HITS-CLIP, PMID 23824327 (7):
AR, CHORDC1, DEFB118, EPGN, HNRNPA2B1, RALGAPA1, VEGFB

Weak evidence from HITS-CLIP, PMID 27418678 (2):
SEMA6D ABI2

Weak evidence from HITS-CLIP, PMID 28735896 (1):
HSF2

Weak evidence from PAR-CLIP, PMID 20371350 (8):
SLPI, AKT3, TFIP11, ZBTB18, JKAMP, AFF1, BACH1, ZBTB7A

Weak evidence from PAR-CLIP, PMID 21572407 (13):
- ENTPD1 (ectonucleoside triphosphate diphosphohydrolase 1)
- TMEM185B (transmembrane protein 185B)
- RAC1 (Rac family small GTPase 1)
- BLMH (bleomycin hydrolase)
- MIX23 (mitochondrial matrix import factor 23)
- HSPA4L (heat shock protein family A (Hsp70) member 4 like)
- ZBTB10 (zinc finger and BTB domain containing 10)
- PIP4K2C (phosphatidylinositol-5-phosphate 4-kinase type 2 gamma)
- RAD23B (RAD23 nucleotide excision repair protein B)
- KLHL15 (kelch like family member 15)
- ZNF460 (zinc finger protein 460)
- TSR1 (TSR1 ribosome maturation factor)
- NAPG (NSF attachment protein gamma)

Weak evidence from PAR-CLIP, PMID 22012620 (6):
- MGARP (mitochondria localized glutamic acid rich protein)
- MTPAP (mitochondrial poly(A) polymerase)
- RPL28 (ribosomal protein L28)
- TMEM18 (transmembrane protein 18)
- VXN (vexin)
- WIPF2 (WAS/WASL interacting protein family member 2)

Weak evidence from PAR-CLIP, PMID 22100165 (2):
ERP44 WWTR1

Weak evidence from PAR-CLIP, PMID 23446348 (5):
KYNU, ZNF154, KCNJ3, PPIL1, MSANTD4

Weak evidence from PAR-CLIP, PMID 23592263 (8):
- AAR2 (AAR2 splicing factor)
- CENPN (centromere protein N)
- HSP90AA1 (heat shock protein 90 alpha family class A member 1)
- MAP3K9 (mitogen-activated protein kinase kinase kinase 9)
- MDM4 (MDM4 regulator of p53)
- MTCH1 (mitochondrial carrier 1)
- PROSER2 (proline and serine rich 2)
- SGK1 (serum/glucocorticoid regulated kinase 1)

Weak evidence from PAR-CLIP, PMID 24398324 (1):
ZMAT3

Weak evidence from PAR-CLIP, PMID 26701625 (1):
EHD2

Weak evidence from PAR-CLIP, PMID 27292025 (4):
DTWD1, PGAP4, RDH11, SCARF1

Weak evidence from Sequencing, PMID 20371350 (31):
SRSF3, ARF4, RNF4, CENPQ, ZC3H12C, U2SURP, CEBPG, CD46, G3BP2, LHFPL4, FGFR1OP2, ZNF776, EDC3, CDC123, NCEH1, CPOX, TNRC6A, RPUSD4, KLHL28, DEPDC1B, RAB8B, ZMYND11, ARCN1, GTF2E1, YOD1,
PHACTR4, WDR36, RNF141, ZNF92, DUSP3, EAPP
